MNXR155437: Metabolism (Formation/Degradation) of CysGluTrp

Reaction: L-cysteine (MNXM738068) + L-glutamate (MNXM741173) + L-tryptophan (MNXM741553) = Cystyl-Glutamyl-Tryptophan (MNXM744680) + 2 H2O (WATER)
Mass and charge balanced.
Compounds:
- L-cysteine (MNXM738068; chebi:35235), C3H7NO2S, charge 0, SMILES [NH3+][C@@H](CS)C(=O)[O-]
- L-glutamate (MNXM741173; chebi:29985), C5H8NO4, charge -1, SMILES [NH3+][C@@H](CCC(=O)[O-])C(=O)[O-]
- L-tryptophan (MNXM741553; chebi:57912), C11H12N2O2, charge 0, SMILES [NH3+][C@@H](CC1=CNC2=C1C=CC=C2)C(=O)[O-]
- Cystyl-Glutamyl-Tryptophan (MNXM744680; biggM:cysglutrp), C19H23N4O6S, charge -1, SMILES N[C@H](CS)C(=O)N[C@@H](CCC(=O)[O-])C(=O)N[C@H](CC1=CNC2=C1C=CC=C2)C(=O)O
- H2O (WATER; mnx:WATER), H2O, charge 0, SMILES [H]O[H]

The same reaction in each source database:
- BiGG CYSGLUTRPr (Metabolism (Formation/Degradation) of CysGluTrp): L-Cysteine + L-Glutamate + L-Tryptophan = 2 H2O H2O + Cystyl-Glutamyl-Tryptophan
- VMH CYSGLUTRPr: 2 Water + Cystyl-Glutamyl-Tryptophan => L-glutamate + L-cysteine + L-tryptophan
